plasmalogen synthase
EC 2.3.1.25
Class: Transferases > Acyltransferases > Transferring groups other than aminoacyl groups
Systematic name: acyl-CoA:1-O-(alk-1-enyl)-glycero-3-phosphocholine 2-O-acyltransferase
Also called: lysoplasmenylcholine acyltransferase; O-1-alkenylglycero-3-phosphorylcholine acyltransferase; 1-alkenyl-glycero-3-phosphorylcholine:acyl-CoA acyltransferase; 1-alkenylglycerophosphocholine O-acyltransferase

## Reaction
  acyl-CoA + 1-O-(alk-1-enyl)glycero-3-phosphocholine = CoA + plasmenylcholine

## Reactions in KEGG
  Acyl-CoA + 1-(1-Alkenyl)-sn-glycero-3-phosphocholine <=> CoA + Plasmenylcholine (R03109)

## Substrates
  acyl-CoA; 1-O-(alk-1-enyl)glycero-3-phosphocholine

## Products
  CoA; plasmenylcholine

## Pathways
  Ether lipid metabolism (map00565)

## History
  EC 2.3.1.25 created 1972, modified 2013

## References
  Waku K and Lands WE. Acyl coenzyme A:1-alkenyl-glycero-3-phosphorylcholine acyltransferase action in plasmalogen biosynthesis. J Biol Chem 243:2654-9 (1968) PMID:5689955
  Arthur G and Choy PC. Acylation of 1-alkenyl-glycerophosphocholine and 1-acyl-glycerophosphocholine in guinea pig heart. Biochem J 236:481-7 (1986) PMID:3753462
